A KEGG reference pathway (all organisms)

[Interactions and regulation]
* Key: -> activation, -| inhibition, => induced expression, =| repressed expression, --- binding, -+- dissociation, ..> indirect effect, -/- lost interaction, ... state change.
* Triiodothyronine -> the complex of ITGB3 + ITGAV
* the complex of ITGB3 + ITGAV -> PLCB group (PLCB, PLCD, PLCE, PLCG1, PLCG2, PLCZ, plc); HRAS/KRAS/NRAS (indirect effect)
* HRAS/KRAS/NRAS -> RAF1
* RAF1 -> MAP2K1/MAP2K2 (phosphorylation)
* MAP2K1/MAP2K2 -> ERK (phosphorylation)
* ERK -> STAT1; TP53; ESR1; THRB (phosphorylation)
* ERK -> ATP1A/ATP1B/FXYD2
* PLCB group -> D-myo-Inositol 1,4,5-trisphosphate; Diacylglycerol
* Diacylglycerol -> PRKCA/PRKCB/PRKCG
* PRKCA/PRKCB/PRKCG -> ERK (indirect effect)
* PRKCA/PRKCB/PRKCG -> SLC9A1 (phosphorylation)
* 3',5'-Cyclic AMP -> PKA
* PKA -> MAP2K1/MAP2K2
* the complex of NCOR1 + SIN3A + HDAC1_2/HDAC3 --- the complex of THRA/THRB + RXRA/RXRB/RXRG
* Triiodothyronine --- THRA/THRB
* Thyroxine -> the complex of ITGB3 + ITGAV
* Calcium cation -> PRKCA/PRKCB/PRKCG
* the complex of PCAF + NCOA1/NCOA2/NCOA3 + EP300 --- the complex of THRA/THRB + RXRA/RXRB/RXRG
* the complex of MED4 group (MED4, MED12, MED13, MED14, MED16, MED17, MED24, MED27, MED30) + MED1 + MED4 group --- the complex of THRA/THRB + RXRA/RXRB/RXRG
* Triiodothyronine -> the complex of ITGB3 + ITGAV
* the complex of ITGB3 + ITGAV -> SRC
* SRC -> PIK3CA_B_D/PIK3R1_2_3 (phosphorylation)
* PIK3CA_B_D/PIK3R1_2_3 -> ATP1A/ATP1B/FXYD2 (indirect effect)
* PIK3CA_B_D/PIK3R1_2_3 -> Phosphatidylinositol-3,4,5-trisphosphate
* PIK3CA_B_D/PIK3R1_2_3 -> THRA
* PIK3CA_B_D/PIK3R1_2_3 => RCAN2; HIF1A (indirect effect)
* Phosphatidylinositol-3,4,5-trisphosphate -> AKT
* AKT -> MDM2; TBC1D4; PFKFB2 (phosphorylation)
* AKT -| GSK3B; TSC2; BAD; FOXO1; CASP9 (phosphorylation)
* TSC2 -| RHEB
* RHEB -> MTOR
* GSK3B -| CTNNB1 (phosphorylation)
* MDM2 -| TP53
* HIF1A => SLC2A1; pfkA
* THRB => CCND1; GATA4; RCAN1; HIF1A; MYC; MYH6_7; ATP2A; PLN; WNT4; CTNNB1
* Triiodothyronine --- THRB; THRA
* THRB -> PIK3CA_B_D/PIK3R1_2_3
* PDPK1 -> AKT
* THRA => MYH6_7; ATP2A; PLN; WNT4; CTNNB1; NOTCH1 group (NOTCH1, NOTCH2, NOTCH3, NOTCH4); BMP4
* Thyroxine --- THRA
* THRA -> ACTB_G1

[Orthologs on the map]
* wingless-type MMTV integration site family, member 4 (WNT4, K00408): human WNT4
* 6-phosphofructokinase 1 (pfkA, PFK, K00850) [EC 2.7.1.11]: human PFKL, PFKM, PFKP; budding yeast PFK1, PFK2; E. coli pfkA
* phosphatidylinositol-4,5-bisphosphate 3-kinase catalytic subunit alpha/beta/delta (PIK3CA_B_D, K00922) [EC 2.7.1.153]: human PIK3CA, PIK3CB, PIK3CD, PIK3CG
* phospholipase C (plc, K01114) [EC 3.1.4.3]
* phosphatidylinositol phospholipase C, gamma-1 (PLCG1, K01116) [EC 3.1.4.11]: human PLCG1
* sodium/potassium-transporting ATPase subunit gamma (FXYD domain-containing ion transport regulator 2) (FXYD2, ATP1G1, K01538): human FXYD2
* sodium/potassium-transporting ATPase subunit alpha (ATP1A, K01539) [EC 7.2.2.13]: human ATP1A1, ATP1A2, ATP1A3, ATP1A4
* sodium/potassium-transporting ATPase subunit beta (ATP1B, CD298, K01540): human ATP1B4, ATP1B1, ATP1B2, ATP1B3
* type I thyroxine 5'-deiodinase (DIO1, K01562) [EC 1.21.99.4]: human DIO1
* catenin beta 1 (CTNNB1, K02105): human CTNNB1
* Bcl-2-antagonist of cell death (BAD, K02158): human BAD
* Notch 1 (NOTCH1, K02599): human NOTCH1, NOTCH2, NOTCH3, NOTCH4
* phosphoinositide-3-kinase regulatory subunit alpha/beta/delta (PIK3R1_2_3, K02649): human P3R3URF-PIK3R3, PIK3R5, PIK3R1, PIK3R2, PIK3R3
* classical protein kinase C alpha type (PRKCA, K02677) [EC 2.7.11.13]: human PRKCA, PRKCB, PRKCG; budding yeast PKC1
* GTPase HRas (HRAS, K02833): human HRAS
* glycogen synthase kinase 3 beta (GSK3B, K03083) [EC 2.7.11.26]: human GSK3B
* protein kinase A (PKA, K04345) [EC 2.7.11.11]: human PRKACA, PRKACB, PRKACG, PRKX; budding yeast TPK1, TPK3, TPK2
* RAF proto-oncogene serine/threonine-protein kinase (RAF1, K04366) [EC 2.7.11.1]: human RAF1
* mitogen-activated protein kinase kinase 1 (MAP2K1, MEK1, K04368) [EC 2.7.12.2]: human MAP2K1
* mitogen-activated protein kinase kinase 2 (MAP2K2, MEK2, K04369) [EC 2.7.12.2]: human MAP2K2
* mitogen-activated protein kinase 1/3 (ERK, MAPK1_3, K04371) [EC 2.7.11.24]: human MAPK1, MAPK3; budding yeast FUS3, KSS1
* Myc proto-oncogene protein (MYC, K04377): human MYC
* caspase 9 (CASP9, K04399) [EC 3.4.22.62]: human CASP9
* tumor protein p53 (TP53, P53, K04451): human TP53
* RAC serine/threonine-protein kinase (AKT, K04456) [EC 2.7.11.1]: human AKT3, AKT1, AKT2
* E1A/CREB-binding protein (EP300, CREBBP, K04498) [EC 2.3.1.48]: human CREBBP, EP300
* G1/S-specific cyclin-D1 (CCND1, K04503): human CCND1
* nuclear receptor co-repressor 1 (NCOR1, N-CoR, K04650): human NCOR1
* bone morphogenetic protein 4 (BMP4, K04662): human BMP2, BMP4
* thyroid hormone receptor alpha (THRA, NR1A1, K05547): human THRA
* actin beta/gamma 1 (ACTB_G1, K05692): human ACTB, ACTG1
* tyrosine-protein kinase Src (SRC, K05704) [EC 2.7.10.2]: human SRC
* solute carrier family 9 (sodium/hydrogen exchanger), member 1 (SLC9A1, NHE1, K05742): human SLC9A1
* phospholamban (PLN, K05852): human PLN
* P-type Ca2+ transporter type 2A (ATP2A, K05853) [EC 7.2.2.10]: human ATP2A1, ATP2A2, ATP2A3
* phosphatidylinositol phospholipase C, delta (PLCD, K05857) [EC 3.1.4.11]: human PLCD3, PLCD1, PLCD4; budding yeast PLC1
* phosphatidylinositol phospholipase C, beta (PLCB, K05858) [EC 3.1.4.11]: human PLCB1, PLCB2, PLCB3, PLCB4
* phosphatidylinositol phospholipase C, gamma-2 (PLCG2, K05859) [EC 3.1.4.11]: human PLCG2
* phosphatidylinositol phospholipase C, epsilon (PLCE, K05860) [EC 3.1.4.11]: human PLCE1
* phosphatidylinositol phospholipase C, zeta (PLCZ, K05861) [EC 3.1.4.11]: human PLCZ1
* histone acetyltransferase (PCAF, KAT2, K06062) [EC 2.3.1.48]: human KAT2A, KAT2B; budding yeast GCN5
* histone deacetylase 1/2 (HDAC1_2, K06067) [EC 3.5.1.98]: human HDAC1, HDAC2; budding yeast RPD3
* 3-phosphoinositide dependent protein kinase-1 (PDPK1, K06276) [EC 2.7.11.1]: human PDPK1; budding yeast PKH3, PKH1, PKH2
* integrin alpha V (ITGAV, CD51, K06487): human ITGAV
* integrin beta 3 (ITGB3, CD61, K06493): human ITGB3
* E3 ubiquitin-protein ligase Mdm2 (MDM2, K06643) [EC 2.3.2.27]: human MDM2
* forkhead box protein O1 (FOXO1, K07201): human FOXO1
* serine/threonine-protein kinase mTOR (MTOR, FRAP, K07203) [EC 2.7.11.1]: human MTOR; budding yeast TOR1, TOR2
* tuberous sclerosis 2 (TSC2, K07207): human TSC2
* Ras homolog enriched in brain (RHEB, K07208): human RHEB; budding yeast RHB1
* MFS transporter, SP family, solute carrier family 2 (facilitated glucose transporter), member 1 (SLC2A1, GLUT1, K07299): human SLC2A1
* thyroxine 5-deiodinase (DIO3, K07754) [EC 1.21.99.3]: human DIO3
* GTPase KRas (KRAS, KRAS2, K07827): human KRAS; budding yeast RAS2, RAS1
* GTPase NRas (NRAS, K07828): human NRAS
* MFS transporter, MCT family, solute carrier family 16 (monocarboxylic acid transporters), member 10 (SLC16A10, K08187): human SLC16A10
* MFS transporter, MCT family, solute carrier family 16 (monocarboxylic acid transporters), member 2 (SLC16A2, K08231): human SLC16A2
* hypoxia-inducible factor 1 alpha (HIF1A, K08268): human HIF1A
* thyroid hormone receptor beta (THRB, NR1A2, K08362): human THRB
* retinoid X receptor alpha (RXRA, NR2B1, K08524): human RXRA
* retinoid X receptor beta (RXRB, NR2B2, K08525): human RXRB
* retinoid X receptor gamma (RXRG, NR2B3, K08526): human RXRG
* estrogen receptor alpha (ESR1, NR3A1, K08550): human ESR1
* solute carrier organic anion transporter family, member 1C (SLCO1C, K08747): human SLCO1C1
* nuclear receptor coactivator 1 (NCOA1, SRC1, K09101) [EC 2.3.1.48]: human NCOA1
* GATA-binding protein 4 (GATA4, K09183): human GATA4
* signal transducer and activator of transcription 1 (STAT1, K11220): human STAT1
* nuclear receptor coactivator 2 (NCOA2, TIF2, K11255): human NCOA2
* nuclear receptor coactivator 3 (NCOA3, ACTR, K11256) [EC 2.3.1.48]: human NCOA3
* histone deacetylase 3 (HDAC3, K11404) [EC 3.5.1.98]: human HDAC3
* paired amphipathic helix protein Sin3a (SIN3A, K11644): human SIN3A; budding yeast SIN3
* mediator of RNA polymerase II transcription subunit 17 (MED17, K15133): human MED17
* mediator of RNA polymerase II transcription subunit 30 (MED30, K15143): human MED30
* mediator of RNA polymerase II transcription subunit 1 (MED1, K15144): human MED1
* mediator of RNA polymerase II transcription subunit 4 (MED4, K15146): human MED4; budding yeast MED4
* mediator of RNA polymerase II transcription subunit 14 (MED14, RGR1, K15156): human MED14; budding yeast RGR1
* mediator of RNA polymerase II transcription subunit 16 (MED16, K15159): human MED16
* mediator of RNA polymerase II transcription subunit 12 (MED12, K15162): human MED12L, MED12
* mediator of RNA polymerase II transcription subunit 13 (MED13, K15164): human MED13L, MED13
* mediator of RNA polymerase II transcription subunit 24 (MED24, K15167): human MED24
* mediator of RNA polymerase II transcription subunit 27 (MED27, K15170): human MED27
* myosin heavy chain 6/7 (MYH6_7, K17751): human MYH6, MYH7
* calcipressin-1 (RCAN1, MCIP1, K17901): human RCAN1
* TBC1 domain family member 4 (TBC1D4, AS160, K17902): human TBC1D4
* calcipressin-2 (RCAN2, ZAKI4, K17903): human RCAN2
* type II thyroxine 5'-deiodinase (DIO2, K17904) [EC 1.21.99.4]: human DIO2
* 6-phosphofructo-2-kinase / fructose-2,6-biphosphatase 2 (PFKFB2, K19029) [EC 2.7.1.105, 3.1.3.46]: human PFKFB2; budding yeast FBP26
* classical protein kinase C beta type (PRKCB, K19662) [EC 2.7.11.13]: human PRKCB
* classical protein kinase C gamma type (PRKCG, K19663) [EC 2.7.11.13]: human PRKCG
* Notch 2 (NOTCH2, K20994): human NOTCH2
* Notch 3 (NOTCH3, K20995): human NOTCH3
* Notch 4 (NOTCH4, K20996): human NOTCH4

[Compounds]
* Calcium cation (C00076)
* H+ (C00080)
* Diacylglycerol (C00165)
* Potassium cation (C00238)
* 3',5'-Cyclic AMP (C00575)
* D-myo-Inositol 1,4,5-trisphosphate (C01245)
* Sodium cation (C01330)
* Thyroxine (C01829)
* Triiodothyronine (C02465)
* Phosphatidylinositol-3,4,5-trisphosphate (C05981)
* 3,3',5'-Triiodo-L-thyronine (C07639)

This pathway is Thyroid hormone signaling pathway.
KEGG reference pathway map04919
Class: Organismal Systems > Endocrine system

The thyroid hormones (THs) are important regulators of growth, development and metabolism. The action of TH is mainly mediated by T3 (3,5,3'-triiodo-L-thyronine). Thyroid hormones, L-thyroxine (T4) and T3 enter the cell through transporter proteins. Although the major form of TH in the blood is T4, it is converted to the more active hormone T3 within cells. T3 binds to nuclear thyroid hormone receptors (TRs), which functions as a ligand-dependent transcription factor and controls the expression of target genes (genomic action). Nongenomic mechanisms of action is initiated at the integrin receptor. The plasma membrane alpha(v)beta(3)-integrin has distinct binding sites for T3 and T4. One binding site binds only T3 and activates the phosphatidylinositol 3-kinase (PI3K) pathway. The other binding site binds both T3 and T4 and activates the ERK1/2 MAP kinase pathway.

[Network elements (human)]
* Thyroid hormone signaling pathway (N00798)

[Related pathways]
* Glycolysis / Gluconeogenesis (map00010)
* MAPK signaling pathway (map04010)
* Calcium signaling pathway (map04020)
* HIF-1 signaling pathway (map04066)
* p53 signaling pathway (map04115)
* mTOR signaling pathway (map04150)
* PI3K-Akt signaling pathway (map04151)
* Cardiac muscle contraction (map04260)
* Wnt signaling pathway (map04310)
* Notch signaling pathway (map04330)
* Regulation of actin cytoskeleton (map04810)
* Thyroid hormone synthesis (map04918)

[Cross-references]
* GO: 0002154

[References]
* Cheng SY et al. Molecular aspects of thyroid hormone actions. Endocr Rev 31:139-70 (2010) doi:10.1210/er.2009-0007
* Davis PJ et al. Membrane receptors mediating thyroid hormone action. Trends Endocrinol Metab 16:429-35 (2005) doi:10.1016/j.tem.2005.09.007
* Davis PJ et al. Promotion by thyroid hormone of cytoplasm-to-nucleus shuttling of thyroid hormone receptors. Steroids 73:1013-7 (2008) doi:10.1016/j.steroids.2007.12.030
* Pascual A and Aranda A. Thyroid hormone receptors, cell growth and differentiation. Biochim Biophys Acta 1830:3908-16 (2013) doi:10.1016/j.bbagen.2012.03.012
* Davis PJ et al. Mechanisms of nongenomic actions of thyroid hormone. Front Neuroendocrinol 29:211-8 (2008) doi:10.1016/j.yfrne.2007.09.003
* Davis PJ et al. Translational implications of nongenomic actions of thyroid hormone initiated at its integrin receptor. Am J Physiol Endocrinol Metab 297:E1238-46 (2009) doi:10.1152/ajpendo.00480.2009
* Davis PJ et al. Membrane receptor for thyroid hormone: physiologic and pharmacologic implications. Annu Rev Pharmacol Toxicol 51:99-115 (2011) doi:10.1146/annurev-pharmtox-010510-100512
* Lin HY et al. Nongenomic regulation by thyroid hormone of plasma membrane ion and small molecule pumps. Discov Med 14:199-206 (2012)
* Moeller LC and Broecker-Preuss M. Transcriptional regulation by nonclassical action of thyroid hormone. Thyroid Res 4 Suppl 1:S6 (2011) doi:10.1186/1756-6614-4-S1-S6
* Bhargava M et al. Nongenomic actions of L-thyroxine and 3,5,3'-triiodo-L-thyronine. Focus on "L-Thyroxine vs. 3,5,3'-triiodo-L-thyronine and cell proliferation: activation of mitogen-activated protein kinase and phosphatidylinositol 3-kinase". Am J Physiol Cell Physiol 296:C977-9 (2009) doi:10.1152/ajpcell.00116.2009
* Oetting A and Yen PM. New insights into thyroid hormone action. Best Pract Res Clin Endocrinol Metab 21:193-208 (2007) doi:10.1016/j.beem.2007.04.004
* Ojamaa K. Signaling mechanisms in thyroid hormone-induced cardiac hypertrophy. Vascul Pharmacol 52:113-9 (2010) doi:10.1016/j.vph.2009.11.008
* Aranda A et al. Thyroid receptor: roles in cancer. Trends Endocrinol Metab 20:318-24 (2009) doi:10.1016/j.tem.2009.03.011
* Otulakowski G and O'Brodovich H. Thyroid hormone and Na+-K+-ATPase: more than simple transcription. Am J Physiol Lung Cell Mol Physiol 292:L4-5 (2007) doi:10.1152/ajplung.00332.2006
* Moeller LC et al. Cytosolic action of thyroid hormone leads to induction of hypoxia-inducible factor-1alpha and glycolytic genes. Mol Endocrinol 19:2955-63 (2005) doi:10.1210/me.2004-0542
* D'Arezzo S et al. Rapid nongenomic effects of 3,5,3'-triiodo-L-thyronine on the intracellular pH of L-6 myoblasts are mediated by intracellular calcium mobilization and kinase pathways. Endocrinology 145:5694-703 (2004) doi:10.1210/en.2004-0890
* PubMed ids linked to this entry: 15345678, 16051672, 16214361, 16951130, 17574003, 17983645, 18329679, 19295177, 19716314, 19755667, 20005976, 20051527, 20868274, 21835053, 22484490, 23021374
